Possible Homo sapiens genes, matched automatically to the figure's text: SIRT6, PARP1, TDG, BAX, WRN, ATR, SIRT1, XPA

Caption: SIRTuins’ involvement in DNA repair mechanisms. SIRT6 plays a crucial role in the base excision repair (BER) pathway by interacting with key components such as Myosin heavy chain (MYH), Apurinic/Apyrimidinic endonuclease 1 (APE1), and the Rad 9-RAD 1-Hus 1 (9–1–1) complex. SIRT1 enhances the DNA repair process by promoting the deacetylation of APE1 and Thymine DNA glycosylase (TDG). In the context of double-strand break (DSB) repair, SIRT6 boosts the activity of ADP-Ribose polymerase 1 (PARP1) and facilitates the deacetylation of CtIP. It also interacts with the DNA-dependent protein kinase Catalytic subunit (DNA-PKcs) and Sucrose Nonfermenter2 Homolog (SNF2H), playing a vital role in responding to DNA damage. Moreover, SIRT1 is instrumental in augmenting DNA repair by promoting the acetylation of Nijmegen breakage syndrome 1 (NBS1), Ku70, Bax, and Werner syndrome protein (WRN). In the nucleotide excision repair (NER) pathway, SIRT1 increases the efficacy of DNA repair by enhancing the interaction between Rad3-related phosphorylation of Xeroderma Pigmentosum (XPA) and Replication protein A32 (RPA32), showcasing the comprehensive involvement of SIRTuins in maintaining genomic stability through various DNA repair mechanisms.
Paper: The dual role of sirtuins in cancer: biological functions and implications. Lu Yu, et al. Front Oncol. 2024;14:1384928. PMC11211395, F3
Pathway figure: Dual role of sirtuins in cancer: biological functions and implications
